Organism: Saccharomyces cerevisiae S288C
EC: 4.4.1.13
General function: Involved in pyridoxal phosphate binding
Specific function: L-cystathionine + H(2)O = L-homocysteine + NH(3) + pyruvate

Reactions
Homocysteine + Pyruvic acid + Ammonium => water + L-Cystathionine
Selenocystathionine + water => Selenohomocysteine + Ammonia + Pyruvic acid
L-Cystathionine + water => L-Homocysteine + Pyruvic acid + Ammonium

Pathways
Cysteine Metabolism (PW002383); Methionine metabolism and salvage (PW002384); Nitrogen metabolism (PW002504); Selenocompound metabolism (PW002472); Sulfur metabolism (PW002483); Cysteine and methionine metabolism (ec00270); Nitrogen metabolism (ec00910); Selenocompound metabolism (ec00450); Sulfur metabolism (ec00920)

Metabolites
Ammonia; Pyruvic acid; L-Cystathionine; Homocysteine; Ammonium; L-Homocysteine; water; Selenohomocysteine; Selenocystathionine

Gene Ontology
Component: intracellular part; cytoplasm; cell part
Function: binding; cofactor binding; pyridoxal phosphate binding; carbon-sulfur lyase activity; cystathionine beta-lyase activity; catalytic activity; lyase activity
Process: metabolic process; cellular metabolic process; cellular amino acid and derivative metabolic process; cellular amino acid metabolic process

References
PMID 7670463, PMID 8686379, PMID 14562106

Protein: Putative cystathionine beta-lyase (IRC7, YFR055W, UniProt P43623); also called CBL, Beta-cystathionase, Cysteine lyase, Increased recombination centers protein 7